Pathway figure: Structural Basis of Human Dimeric Alpha-Amino-Beta-CarboxymuconateE-Semialdehyde Decarboxylase Inhibition With TES-1025
Paper: Structural Basis of Human Dimeric α-Amino-β-Carboxymuconate-ε-Semialdehyde Decarboxylase Inhibition With TES-1025. Michele Cianci, et al. Front Mol Biosci. 2022;9:834700. PMC9021598, F1

Caption: Role of ACMSD as the branching point in the kynurenine pathway leading to the de novo NAD+ biosynthesis. ACMSD catalyzes the decarboxylation of the ACMS intermediate to AMS metabolite toward total oxidation in the tricarboxylic acid (TCA) cycle. Inhibition by TES-1025 favors the flux from tryptophan through ACMS toward quinolinic acid (QUIN) and increases NAD+ production.
